hsa-miR-499b-3p
Homo sapiens, miRTarBase

Content: experimentally tested microRNA to target interactions; genes are those of the organism named

Weak evidence from HITS-CLIP, PMID 19536157 (2):
- RARS2 (arginyl-tRNA synthetase 2, mitochondrial)
- CSTF1 (cleavage stimulation factor subunit 1)

Weak evidence from HITS-CLIP, PMID 21572407 (1):
PDE12

Weak evidence from HITS-CLIP, PMID 23313552 (4):
- PDS5A (PDS5 cohesin associated factor A)
- PRR13 (proline rich 13)
- SRXN1 (sulfiredoxin 1)
- TEF (TEF transcription factor, PAR bZIP family member)

Weak evidence from HITS-CLIP, PMID 23824327 (12):
ACOT2, BMP10, BMPR1A, BTLA, CACNA1B, DNAH8, DNAH9, ELK4, FXYD6, MAPK1, TBC1D22A, UBN1

Weak evidence from HITS-CLIP, PMID 28735896 (2):
MAML3, TTF2

Weak evidence from PAR-CLIP, PMID 20371350 (4):
GLO1, PTMA, QRFPR, TXNIP

Weak evidence from PAR-CLIP, PMID 21572407 (9):
ASPNAT, DR1, FEM1B, FIGN, FOXO1, NAPG, NT5C3A, PGAM4, TRIM59

Weak evidence from PAR-CLIP, PMID 22012620 (7):
CAPRIN2, CD93, DCAF12L2, ETNK1, N4BP1, PROSER2, SRRM1

Weak evidence from PAR-CLIP, PMID 22100165 (3):
ABLIM1 EPC2 STYX

Weak evidence from PAR-CLIP, PMID 22291592 (3):
IGFBP4 MAF ZSCAN16

Weak evidence from PAR-CLIP, PMID 23446348 (4):
WDR76 LIN54 KLHL15 UQCRB

Weak evidence from PAR-CLIP, PMID 23592263 (4):
MYO1D, PTGFRN, TSC22D3, VPS35

Weak evidence from PAR-CLIP, PMID 24398324 (2):
- POM121C (POM121 transmembrane nucleoporin C)
- SPTSSA (serine palmitoyltransferase small subunit A)

Weak evidence from PAR-CLIP, PMID 26701625 (4):
- CXCL8 (C-X-C motif chemokine ligand 8)
- DAZAP2 (DAZ associated protein 2)
- PLEKHG5 (pleckstrin homology and RhoGEF domain containing G5)
- RNMT (RNA guanine-7 methyltransferase)

Weak evidence from PAR-CLIP, PMID 27292025 (2):
- MAMLD1 (mastermind like domain containing 1)
- MDM4 (MDM4 regulator of p53)
